# ADPRS
Organism: Homo sapiens
Identifier: Q9NX46
Protein name: ADP-ribosylhydrolase ARH3

Regulation collected from pathway and interaction resources:
- Binding partners, no direction known: FRA10AC1 [HPRD, SPIKE; PMID 16169070]; HEXD [HPRD, SPIKE; PMID 16169070]

Intercellular roles and location: intracellular